(2E,6E)-farnesyl-diphosphate diphosphohydrolase (presilphiperfolan-8beta-ol-forming)
KEGG reaction R09630

## Equation
trans,trans-Farnesyl diphosphate + H2O <=> Presilphiperfolan-8beta-ol + Diphosphate

## Compounds
H2O (C00001, H2O)
Diphosphate (C00013, H4P2O7)
trans,trans-Farnesyl diphosphate (C00448, C15H28O7P2)
Presilphiperfolan-8beta-ol (C19756, C15H26O)

## Substrate-product pairs
trans,trans-Farnesyl diphosphate / Presilphiperfolan-8beta-ol (RC02592)

## Enzymes
presilphiperfolanol synthase (EC 4.2.3.74)

## Cross-references
RHEA: 27957
